Pyridoxal 5'-phosphate biosynthesis in Methanococcus maripaludis (strain C5 / ATCC BAA-1333)

Class: Cofactor biosynthesis

Member: Pyridoxal 5'-phosphate synthase subunit PdxS, gene pdxS (MmarC5_1573), UniProt A4G086, EC 4.3.3.6
  aldehydo-D-ribose 5-phosphate + D-glyceraldehyde 3-phosphate + L-glutamine = pyridoxal 5'-phosphate + L-glutamate + phosphate + 3 H2O + H(+) [RHEA:31507]
  Evidence for the pathway: by sequence model
Member: Pyridoxal 5'-phosphate synthase subunit PdxT, gene pdxT (MmarC5_1753), UniProt A4G0R6, EC 4.3.3.6, 3.5.1.2
  aldehydo-D-ribose 5-phosphate + D-glyceraldehyde 3-phosphate + L-glutamine = pyridoxal 5'-phosphate + L-glutamate + phosphate + 3 H2O + H(+) [RHEA:31507]
  L-glutamine + H2O = L-glutamate + NH4(+) [RHEA:15889]
  Function: Catalyzes the hydrolysis of glutamine to glutamate and ammonia as part of the biosynthesis of pyridoxal 5'-phosphate. The resulting ammonia molecule is channeled to the active site of PdxS.
  Evidence for the pathway: by sequence model
